Target: LPCAT2
Organism: Homo sapiens
Identifier: Q7L5N7
Protein name: Lysophosphatidylcholine acyltransferase 2

Regulation collected from pathway and interaction resources:
1. MAPKAPK2 (MAP kinase-activated protein kinase 2) activates LPCAT2 [REACH, SIGNOR, Sparser, iPTMnet; PMID 20663880, 24742674]
2. AR (Androgen receptor) regulates transcription of LPCAT2 [HTRIdb; PMID 20610535]
3. Phosphorylation at Ser34 by MAPKAPK2 [REACH, SIGNOR, Sparser; PMID 20663880, 24742674]

Intercellular roles and location: intracellular, plasma membrane, transmembrane, transmembrane predicted